Drug: Dehydrocholic acid (JP19/USP/INN)
KEGG drug D01693
Also called: Purified dehydrocholic acid (JP19); Decholin (TN)

Properties
- Formula: C24H34O5
- Exact mass: 402.2406
- Mol weight: 402.52

Efficacy
- Choleretic

Class
- Gastrointestinal agent
- DG01956  Bile acid preparation

Classification
- Therapeutic category of drugs in Japan > 2  Agents affecting individual organs > 23  Digestive organ agents > 236  Cholagogues > 2362  Bile acids
- Risk category of Japanese OTC drugs > Third-class OTC drugs > Inorganic and organic chemicals > Dehydrocholic acid
- Drug groups > Gastrointestinal agent > DG01956  Bile acid preparation
- Drugs listed in the Japanese Pharmacopoeia > Chemicals

Comment
- Bile acid
- Same as: C13154
- Therapeutic category: 2362
- Product: D01693<JP>

Cross-references
- CAS: 81-23-2
- PubChem: 7848756
- ChEBI: 31459
- LigandBox: D01693
- J-GLOBAL: J3.858J
